ZMAT3 (zinc finger, matrin-type 3)
Signalling relations curated in SPIKE. Organism: Homo sapiens.

Interacts with: HNRNPA2B1 (IP) [PMID 18519039]; DHX9 (IP) [PMID 18519039]